Organism: Homo sapiens
Source: UniProt keyword, keyword

Members (196):
1. 113, ABL1, ABL2, AIFM2, AKAP12, AKAP7, ANKIB1, ANXA13, ARF1, ARF3, ARF4, ARF5, ARF6, ARL1, ARL11, ARL14, ARL17A, ARL2, ARL3, ARL4A, ARL4C, ARL4D, ARL5A, ARL5B, ARL5C, ARL6, BAALC, BASP1, BFSP1, BLK, BORCS5, BSN, BTBD7, C2orf88, CABP1, CABP2, CCDC198, CCDC69, CCNY, CDK5R1, CDK5R2, CHCHD3, CHCHD6, CHMP3, CHMP6, CHP1, CHP2, CIB1, CYB5R3, CYRIB
2. CYS1, DCUN1D3, DDX46, DEGS1, DEGS2, DIXDC1, DUSP15, DUSP22, DYM, EEPD1, EPB42, ERVK-10, ERVK-19, ERVK-21, ERVK-24, ERVK-5, ERVK-6, ERVK-7, ERVK-8, ERVK-9, FAM131B, FGR, FLOT2, FMNL1, FMNL2, FMNL3, FRS2, FRS3, FYN, GLIPR2, GNAI1, GNAI2, GNAI3, GNAO1, GNAT1, GNAT2, GNAT3, GNAZ, GOLIM4, GORASP1, GORASP2, GUCA1A, GUCA1B, GUCA1C, HCCS, HCK, HERVK, HID1, HMGCLL1, HPCA
3. HPCAL1, HPCAL4, HTT, IL1A, LAMTOR1, LANCL2, LCK, LNPK, LRRC57, LYN, LZTS1, MARCKS, MARCKSL1, MEAK7, MGRN1, MME, MSRA, MTARC1, NAA40, NCALD, NCS1, NDUFAF4, NDUFB7, NEURL1, NHSL3, NIBAN1, NIBAN2, NKD1, NKD2, NOL3, NOS3, NPHP3, NSMF, OAS2, PAFAH2, PAK2, PALD1, PCARE, PCMTD1, PCMTD2, PDE2A, PHACTR2, PHF24, PIK3R4, PLEKHN1, PPM1A, PPM1B, PPM1G, PPP3R1, PPP3R2
4. PRKAB1, PRKACA, PRKACB, PRKACG, PRKG2, PRMT8, PSKH1, PSMC1, RAPSN, RCVRN, REP15, RFTN1, RFTN2, RNF11, RNF125, RNF141, RNF157, RP2, RPL15, RPS8, SCYL3, SERINC1, SLA, SLA2, SLC44A1, SPECC1, SRC, STK16, STK32A, STMND1, SVIP, TACC1, TESC, TIAM1, TIAM2, TICAM2, TMEM106B, TMEM106C, TMPRSS15, TNF, TUSC2, VSNL1, YES1, ZNRF1, ZNRF2, ZZEF1

Category: Myristate